Pathway: L-leucine biosynthesis
Organism: Lachnospira eligens (strain ATCC 27750 / DSM 3376 / VPI C15-48 / C15-B4) (Eubacterium eligens)

Class: Amino-acid biosynthesis

Sub-pathway: L-leucine from 3-methyl-2-oxobutanoate
Step 2 of 4: 3-isopropylmalate dehydratase small subunit, gene leuD (EUBELI_01367), UniProt C4Z1K1, EC 4.2.1.33
  (2R,3S)-3-isopropylmalate = (2S)-2-isopropylmalate [RHEA:32287]
  Evidence for the pathway: by sequence model
